Pathway: CTP biosynthesis via de novo pathway
Organism: Lactobacillus gasseri (strain ATCC 33323 / DSM 20243 / BCRC 14619 / CIP 102991 / JCM 1131 / KCTC 3163 / NCIMB 11718 / NCTC 13722 / AM63)

Class: Pyrimidine metabolism

Sub-pathway: UDP from UMP (UMPK route)
Step 1 of 1: Uridylate kinase, gene pyrH (LGAS_0803), UniProt Q044C8, EC 2.7.4.22
  UMP + ATP = UDP + ADP [RHEA:24400]
  Regulation: Allosterically activated by GTP. Inhibited by UTP.
  Location: Cytoplasm
  Function: Catalyzes the reversible phosphorylation of UMP to UDP.
  Evidence for the pathway: by sequence model
